Organism: Gillisella ampelina (strain ATCC BAA-846 / DSM 112012 / S4) (Agrobacterium vitis)

Member: S-adenosylmethionine:tRNA ribosyltransferase-isomerase, gene queA (Avi_2450), UniProt B9JWX0, EC 2.4.99.17
  7-aminomethyl-7-carbaguanosine(34) in tRNA + S-adenosyl-L-methionine = epoxyqueuosine(34) in tRNA + adenine + L-methionine + 2 H(+) [RHEA:32155]
  Location: Cytoplasm
  Function: Transfers and isomerizes the ribose moiety from AdoMet to the 7-aminomethyl group of 7-deazaguanine (preQ1-tRNA) to give epoxyqueuosine (oQ-tRNA).
  Evidence for the pathway: by sequence model
Member: NADPH-dependent 7-cyano-7-deazaguanine reductase, gene queF (Avi_3262), UniProt B9JZM8, EC 1.7.1.13
  7-aminomethyl-7-carbaguanine + 2 NADP(+) = 7-cyano-7-carbaguanine + 2 NADPH + 3 H(+) [RHEA:13409]
  Location: Cytoplasm
  Function: Catalyzes the NADPH-dependent reduction of 7-cyano-7-deazaguanine (preQ0) to 7-aminomethyl-7-deazaguanine (preQ1).
  Evidence for the pathway: by sequence model

Pathway: tRNA-queuosine biosynthesis (trna modification) in Gillisella ampelina (strain ATCC BAA-846 / DSM 112012 / S4) (Agrobacterium vitis).
